sanguinarine and macarpine biosynthesis

Organisms with evidence: Papaver somniferum, Thalictrum flavum subsp. glaucum, Eschscholzia californica, Argemone mexicana
Source: MetaCyc

Reactions in order:
1. oxygen + (S)-reticuline => H+ + hydrogen peroxide + (S)-scoulerine (EC 1.21.3.3; RETICULINE-OXIDASE-RXN)
   enzyme: reticuline oxidase [Papaver somniferum], encoded by BBE1 (P93479); cofactors: FAD
   enzyme: (S)-reticuline oxidase [Thalictrum flavum], encoded by BBE (Q5C9L3); cofactors: FAD
   enzyme: (S)-reticuline oxidase, gene not recorded (protein berberine bridge enzyme); cofactors: FAD; inhibited by (S)-norreticuline, jatrorrhizine, (S)-scoulerine, diethyldithiocarbamate, o-phenanthroline, (S)-coreximine, EDTA, berberine
   enzyme: (S)-reticuline oxidase [Eschscholzia californica], encoded by BBE (P30986); cofactors: FAD
2. (S)-scoulerine + oxygen + a reduced [NADPH-hemoprotein reductase] => (S)-cheilanthifoline + 2 H2O + an oxidized [NADPH-hemoprotein reductase] (EC 1.14.19.65; 1.14.21.2-RXN)
   enzyme: (S)-chelanthifoline synthase [Eschscholzia californica], encoded by CYP719A5 (B5UAQ8)
   enzyme: (S)- cheilanthifoline synthase [Argemone mexicana], encoded by CYP719A14 (B1NF20)
3. (S)-cheilanthifoline + oxygen + a reduced [NADPH-hemoprotein reductase] => (S)-stylopine + 2 H2O + an oxidized [NADPH-hemoprotein reductase] (EC 1.14.19.64; 1.1.3.32-RXN)
   enzyme: (S)-stylopine synthase [Argemone mexicana], encoded by CYP719A13 (B1NF19)
   enzyme: stylopine synthase, gene not recorded
   enzyme: (S)-stylopine synthase, gene not recorded
   enzyme: stylopine synthase [Eschscholzia californica], encoded by CYP719A2, CYP719A3
4. S-adenosyl-L-methionine + (S)-stylopine => (S)-cis-N-methylstylopine + S-adenosyl-L-homocysteine (EC 2.1.1.122; RXN-8179)
   enzyme: S-stylopine N-methyltransferase, gene not recorded (protein (S)-canadine N-methyltransferase); inhibited by Co2+, Mn2+, Ni2+, Ca2+
   enzyme: tetrahydroprotoberberine-cis-N-methyltransferase, gene not recorded; inhibited by S-adenosyl-L-homocysteine
   enzyme: tetrahydroprotoberberine-cis-N-methyltransferase [Papaver somniferum], encoded by TNMT; located in cytosol
5. (S)-cis-N-methylstylopine + oxygen + a reduced [NADPH-hemoprotein reductase] => protopine + H2O + an oxidized [NADPH-hemoprotein reductase] + H+ (EC 1.14.14.-; RXN-8180)
   enzyme: (S)-cis-N-methylstylopine 14-hydroxylase, gene not recorded (protein (S)-cis-N-methylstylopine 14-hydroxylase/(S)-N-methylcanadine 14-monooxygenase)
   enzyme: (S)-cis-N-methylstylopine 14-hydroxylase [Papaver somniferum], encoded by CYP82N4 (L7X3S1)
6. protopine + oxygen + a reduced [NADPH-hemoprotein reductase] => 6-hydroxyprotopine + H2O + an oxidized [NADPH-hemoprotein reductase] (EC 1.14.14.98; 1.14.13.55-RXN)
   enzyme: protopine-6-hydroxylase [Eschscholzia californica], encoded by CYP82N2v2 (F2Z9C1); inhibited by prochloraz, metyrapone, cytochrome c, ketoconazole
7. 6-hydroxyprotopine => dihydrosanguinarine + 2 H2O (RXN-8181; spontaneous)
8. H+ + oxygen + dihydrosanguinarine => hydrogen peroxide + sanguinarine (EC 1.5.3.12; 1.5.3.12-RXN)
   enzyme: dihydrosanguinarine:oxygen oxidoreductase, gene not recorded (protein dihydrobenzophenanthridine oxidase); inhibited by morin, dicoumarol
   enzyme: dihydrobenzophenanthridine oxidase, gene not recorded; cofactors: Cu2+; inhibited by potassium cyanide, diethyldithiocarbamate, azide, L-dithiothreitol, 2-mercaptoethanol
9. sanguinarine + NAD(P)H => dihydrosanguinarine + NAD(P)+ (EC 1.3.1.107; RXN-9276)
   enzyme: sanguinarine reductase [Eschscholzia californica], encoded by SARED1 (D5JWB3); inhibited by dihydrosanguinarine; located in cytosol
10. dihydrosanguinarine + oxygen + a reduced [NADPH-hemoprotein reductase] => 10-hydroxydihydrosanguinarine + H2O + an oxidized [NADPH-hemoprotein reductase] (EC 1.14.14.100; 1.14.13.56-RXN)
   enzyme: dihydrosanguinarine-10-hydroxylase, gene not recorded
   follows step 7
11. S-adenosyl-L-methionine + 10-hydroxydihydrosanguinarine => H+ + S-adenosyl-L-homocysteine + dihydrochelirubine (EC 2.1.1.119; 2.1.1.119-RXN)
   enzyme: 10-hydroxydihydrosanguinarine-10-O-methyltransferase, gene not recorded
12. H+ + dihydrochelirubine + oxygen => chelirubine + hydrogen peroxide (EC 1.5.3.12; RXN-9275)
   enzyme: dihydrochelirubine:oxygen oxidoreductase, gene not recorded (protein dihydrobenzophenanthridine oxidase)
13. chelirubine + NAD(P)H => dihydrochelirubine + NAD(P)+ (EC 1.3.1.107; RXN-15514)
   enzyme: chelirubine reductase [Eschscholzia californica], encoded by SARED1 (D5JWB3); located in cytosol
14. dihydrochelirubine + oxygen + a reduced [NADPH-hemoprotein reductase] => 12-hydroxydihydrochelirubine + H2O + an oxidized [NADPH-hemoprotein reductase] (EC 1.14.14.101; 1.14.13.57-RXN)
   enzyme: dihydrochelirubine-12-hydroxylase, gene not recorded
   follows step 11
15. S-adenosyl-L-methionine + 12-hydroxydihydrochelirubine => H+ + S-adenosyl-L-homocysteine + dihydromacarpine (EC 2.1.1.120; 2.1.1.120-RXN)
   enzyme: 12-hydroxydihydrochelirubine-12-O-methyltransferase, gene not recorded
16. H+ + dihydromacarpine + oxygen => macarpine + hydrogen peroxide (EC 1.5.3.12; RXN-8183)
   enzyme: dihydromacarpine:oxygen oxidoreductase, gene not recorded (protein dihydrobenzophenanthridine oxidase)
17. (S)-scoulerine + a reduced [NADPH-hemoprotein reductase] + oxygen => (S)-nandinine + an oxidized [NADPH-hemoprotein reductase] + 2 H2O (EC 1.14.19.73; RXN-15538)
   enzyme: (S)-nandinine synthase, gene not recorded
   enzyme: (S)-nandinine synthase [Argemone mexicana], encoded by CYP719A13 (B1NF19)
   enzyme: (S)-nandinine synthase [Eschscholzia californica], encoded by CYP719A3
   follows step 1

Genes (11): BBE1, BBE, CYP719A5, CYP719A14, CYP719A13, CYP719A2, CYP719A3, TNMT, CYP82N4, CYP82N2v2, SARED1

Identifier: PWY-5287
Pathway class: Isoquinoline and Benzylisoquinoline Alkaloid Biosynthesis
Expected taxonomic range: Magnoliopsida
